a holo-[MbtE peptidyl-carrier protein] (cpd48822) in ModelSEED biochemistry

formula C14H26N3O8PR2S, charge 0; SMILES *[NH2+][C@@H](COP(=O)([O-])OCC(C)(C)[C@@H](O)C(=O)NCCC(=O)NCCS)C(*)=O

MetaCyc MbtE

Formed in:
- 2 NADPH + Salicyl-NRPS + L-Threonyl-Threonyl-Carrier-Proteins + a malonyl-[MbtD non-ribosomal peptide synthase] + N6-[(2Z)-unsaturated long-chain fatty acyl]-N6-hydroxy-L-lysyl-[MbtE peptidyl-carrier protein] + N6-hydroxy-L-lysyl-[MbtF peptidyl-carrier domain] <=> 2 H2O + 2 NADP + 2 ACP + a pre-mycobactin + an [MbtD non-ribosomal peptide synthase] + a holo-[MbtE peptidyl-carrier protein] + a holo-[MbtF peptidyl-carrier domain] (rxn57543)
Consumed in:
- ATP + a holo-[MbtE peptidyl-carrier protein] + N6-[(2Z)-unsaturated long-chain fatty acyl]-N6-hydroxy-L-lysine <=> PPi + AMP (rxn58288)